Protein lipoylation via endogenous pathway in Citrifermentans bemidjiense (strain ATCC BAA-1014 / DSM 16622 / JCM 12645 / Bem) (Geobacter bemidjiensis)

Class: Protein modification

Sub-pathway: protein N(6)-(lipoyl)lysine from octanoyl-[acyl-carrier-protein]
Step 1 of 2: Octanoyltransferase, gene lipB (Gbem_0707), UniProt B5EDZ5, EC 2.3.1.181
  octanoyl-[ACP] + L-lysyl-[protein] = N(6)-octanoyl-L-lysyl-[protein] + holo-[ACP] + H(+) [RHEA:17665]
  Location: Cytoplasm
  Function: Catalyzes the transfer of endogenously produced octanoic acid from octanoyl-acyl-carrier-protein onto the lipoyl domains of lipoate-dependent enzymes. Lipoyl-ACP can also act as a substrate although octanoyl-ACP is likely to be the physiological substrate.
  Evidence for the pathway: by sequence model
Step 2 of 2: Lipoyl synthase, gene lipA (Gbem_0400), UniProt B5EAX0, EC 2.8.1.8
  [[Fe-S] cluster scaffold protein carrying a second [4Fe-4S](2+) cluster] + N(6)-octanoyl-L-lysyl-[protein] + 2 oxidized [2Fe-2S]-[ferredoxin] + 2 S-adenosyl-L-methionine + 4 H(+) = [[Fe-S] cluster scaffold protein] + N(6)-[(R)-dihydrolipoyl]-L-lysyl-[protein] + 4 Fe(3+) + 2 hydrogen sulfide + 2 5'-deoxyadenosine + 2 L-methionine + 2 reduced [2Fe-2S]-[ferredoxin] [RHEA:16585]
  Cofactors: [4Fe-4S] cluster
  Location: Cytoplasm
  Evidence for the pathway: by sequence model
